Curated chemical-gene interactions, Comparative Toxicogenomics Database
Organism: Homo sapiens

The compound results in decreased secretion of protein:
- IL10, TNF (PMID 9819297)

The compound results in increased secretion of protein:
- REN (PMID 9256163)

Interactions in context:
- the compound inhibits the reaction [tert-Butylhydroperoxide results in increased secretion of CXCL8 protein] (PMID 17129690)
- the compound inhibits the reaction [Lipopolysaccharides results in increased expression of IL1B protein] (PMID 9004165)
- the compound promotes the reaction [IL1B protein results in increased abundance of Cyclic AMP] (PMID 8904084)
- the compound inhibits the reaction [Lipopolysaccharides results in increased expression of IL6 protein] (PMID 9004165)
- the compound promotes the reaction [Terbutaline results in increased secretion of REN protein] (PMID 9256163)
- the compound inhibits the reaction [Lipopolysaccharides results in increased expression of TNF protein] (PMID 9004165)

Effects on cell and tissue processes:
- [the compound co-treated with Dinoprostone] results in decreased apoptotic process, in Neutrophils (PMID 9694511)
- the compound results in decreased apoptotic process, in Neutrophils (PMID 9694511)
- N-(2-(4-bromocinnamylamino)ethyl)-5-isoquinolinesulfonamide inhibits the reaction [the compound results in decreased apoptotic process], in Neutrophils (PMID 9694511)
- the compound results in decreased cell chemotaxis, in Neutrophils (PMID 8680723)

Compound: 4-(3-Butoxy-4-methoxybenzyl)-2-imidazolidinone (MeSH D012368)
